Organism: Pseudomonas aeruginosa PAO1
Location: Cytoplasmic
General function: glutathione biosynthetic process
Specific function: hydroxyacylglutathione hydrolase activity, zinc ion binding

Reactions
2-hydroxyacyl-glutathiones + Water => glutathione + 2-Hydroxy-carboxylates

Gene Ontology
Function: hydroxyacylglutathione hydrolase activity; zinc ion binding
Process: glutathione biosynthetic process

Protein: probable hydroxyacylglutathione hydrolase probable glyoxalase II (PA1813); also called gloB